Ifi203: innate immunity interactions
Curated in InnateDB. Organism: Mus musculus.

- Ifi203 interacts with Cebpd (physical association; Ifi203 dna). chromatin immunoprecipitation array, macrophage, bone marrow, PMID 19270711